# MOROHASHI_META-ANALYSIS_GL1DM_4H_DN

Organism: Arabidopsis thaliana
Source: PlantGSEA

Down-regulated genes from meta-analysis (q<0.05) by GL1DM 4hrs (Table S 2 PubmedID:19247443)

Genes (233):
ABCB21, ACT11, AGP22, AIR12, APS3, ARR6, ASPGB1, AT1G03560, AT1G06790, AT1G08610, AT1G08750, AT1G09250, AT1G09390, AT1G09680, AT1G12020, AT1G13670, AT1G17960, AT1G18390, AT1G21140, AT1G21830, AT1G28190, AT1G28400, AT1G32920, AT1G47740, AT1G49380,
AT1G61260, AT1G62422, AT1G64680, AT1G65220, AT1G66180, AT1G67920, AT1G70100, AT1G72180, AT1G72790, AT1G75760, AT1G78410, AT2G20050, AT2G21640, AT2G28605, AT2G30930, AT2G32240, AT2G32450, AT2G34510, AT2G35155, AT2G37190, AT2G37750, AT2G41410, AT2G44120, AT2G45520, AT3G04650,
AT3G07300, AT3G08530, AT3G09050, AT3G11130, AT3G12685, AT3G12930, AT3G15770, AT3G16120, AT3G16780, AT3G18190, AT3G19680, AT3G21300, AT3G22104, AT3G22970, AT3G29185, AT3G30300, AT3G46210, AT3G47070, AT3G48640, AT3G48710, AT3G51890, AT3G57000, AT3G60370, AT4G01400, AT4G10480,
AT4G13800, AT4G19420, AT4G22720, AT4G24175, AT4G27240, AT4G28780, AT4G29390, AT4G30620, AT4G32190, AT4G33670, AT4G35910, AT4G38540, AT4G39960, AT5G01010, AT5G01015, AT5G01210, AT5G01215, AT5G03900, AT5G11000, AT5G11410, AT5G12440, AT5G14120, AT5G14450, AT5G20290, AT5G22270,
AT5G25440, AT5G26830, AT5G28630, AT5G37990, AT5G38690, AT5G39980, AT5G40450, AT5G40600, AT5G40660, AT5G44020, AT5G44680, AT5G48340, AT5G49410, AT5G50740, AT5G50760, AT5G52030, AT5G53080, AT5G53500, AT5G56910, AT5G57250, AT5G59900, AT5G61660, AT5G67130, AT5G67150, AT5G67290,
ATDUF1, ATO, ATP3, BBX27, BGLU40, BPC2, BPG2, BSM, CAC3, Cand1, CBL1, CCB1, CDA1, CFM3A, CFM3B, CHLM, CLC-A, CML42, COBL2, CRR28, CRS1, CXIP2, DCP2, DDI1, DG1,
DOT4, ECT2, EIF3G1, EIN3, EMB1241, emb1796, EMB2729, EMB2777, EMB3010, ENODL17, EXL3, EXL5, FLA13, FLN1, FZL, G6PD1, GA2OX6, GASA1, GATA1, GATA20, GATL7, GC6, GTB1, GYRA, HK2,
HON4, Hop1, HTA7, HXK3, iqd2, KLCR2, LHT7, MBD10, MES12, MK, MPK11, MPK9, MRL7-L, MSH2, MSRB6, MSRB9, MUB4, MUG7, MYB3, MYB51, NAP1;2, NPGR1, NTRC, PAA1, PAD1,
PATL1, PBS2, PCR1, PCR2, PDE338, PDLP3, PnsB2, PTAC12, RALFL22, ROP2, RP1, RPP4, RPS15, scpl42, SCY2, SUVH3, TAR2, THE1, TMK1, TRM17, TUA3, TUA5, TUB4, UGT74B1, WDL1,
WRKY53, WRKY8, XTH24, XTH28, XTH9, XXT5, YLS5, YSL2

Collection: Literature
